Candidate Homo sapiens genes, from OCR of the figure and alias matching: INS, IRS1, PI3, XG, PTEN

Caption: Complete model of insulin signaling pathways stimulating nitric oxide (NO) and endothelin-1 (ET-1) production in endothelial cells with feedback and cross-talk. Insulin binding to its receptor results in receptor autophosphorylation and the phosphorylation of insulin receptor substrate (IRS-1) by the insulin receptor tyrosine kinase. Phosphorylated IRS-1 activates phosphatidylinositol 3-kinase (PI3K), which increases membrane-bound PI(3,4,5)P3 (PIP3). PIP3 recruits and activates 3-phosphoinositide-dependent protein kinase-1 (PDK-1), which phosphorylates and activates Akt and atypical PKCs. Activated Akt phosphorylates endothelial nitric oxide synthase (eNOS) to increase nitric oxide (NO), a vasodilator. Tyrosine phosphorylation of the insulin receptor (IR) also increases the association of Shc and Grb2 to the IR, leading to the activation of the Ras‐Raf‐MEK‐MAPK1/2 cascade. MAPK increases the production of ET-1, a vasoconstrictor. Positive and negative feedback pathways are indicated by dotted lines. Cross talk between the PI3K and MAPK branches is indicated (-˙˙-˙˙-). Atypical PKC serine phosphorylates IRS-1 to create a negative feedback pathway, and Akt phosphorylates PTP1B to create a positive feedback pathway. Akt directly phosphorylates and attenuates Raf activity to create crosstalk between the PI3K-Akt-NO and MAPK-ET-1 pathways. Under healthy conditions, insulin stimulated vasodilation counteracts the vasoconstrictive effects of insulin-stimulated ET-1.
Paper: Endothelial dysfunction due to selective insulin resistance in vascular endothelium: insights from mechanistic modeling. Ranganath Muniyappa, et al. Am J Physiol Endocrinol Metab. 2020 Sep 1;319(3):E629-E646. PMC7642854, F3
Pathway figure: Endothelial dysfunction due to selective insulin resistance in vascular endothelium: insights from mechanistic modeling
